RHEA:28855: melibiose(in) + H(+)(in) = melibiose(out) + H(+)(out)

Left side:
- melibiose (inside): CHEBI:28053; formula C12H22O11, charge 0; SMILES OC[C@H]1O[C@H](OC[C@H]2OC(O)[C@H](O)[C@@H](O)[C@@H]2O)[C@H](O)[C@@H](O)[C@H]1O
- H(+) [hydron] (inside): CHEBI:15378; formula H, charge 1; SMILES [H+]
Right side:
- melibiose (outside): CHEBI:28053; formula C12H22O11, charge 0; SMILES OC[C@H]1O[C@H](OC[C@H]2OC(O)[C@H](O)[C@@H](O)[C@@H]2O)[C@H](O)[C@@H](O)[C@H]1O
- H(+) [hydron] (outside): CHEBI:15378; formula H, charge 1; SMILES [H+]
Reaction SMILES (left to right): OC[C@H]1O[C@H](OC[C@H]2OC(O)[C@H](O)[C@@H](O)[C@@H]2O)[C@H](O)[C@@H](O)[C@H]1O.[H+]>>OC[C@H]1O[C@H](OC[C@H]2OC(O)[C@H](O)[C@@H](O)[C@@H]2O)[C@H](O)[C@@H](O)[C@H]1O.[H+]
Status: approved, transport across a membrane, chemically balanced.
Cross-references: EcoCyc TRANS-RXN-94; MetaCyc TRANS-RXN-94

Enzymes curated in Swiss-Prot (5 proteins, 4 organisms):
- Escherichia coli (strain K12): lacY, Lactose permease (P02920; physiological direction right-to-left; experimental; PMID:1848449); melB, Melibiose permease (P02921; experimental; PMID:2185831, PMID:3311166, PMID:3316227, PMID:45782, PMID:7703254)
- Klebsiella aerogenes (Enterobacter aerogenes): melB, Melibiose permease (O07366; experimental; PMID:9188803)
- Klebsiella pneumoniae: melB, Melibiose permease (Q02581; experimental; PMID:1339436)
- Salmonella typhimurium (strain LT2 / SGSC1412 / ATCC 700720): melB, Melibiose permease (P30878; experimental; PMID:21148559, PMID:24389923, PMID:29054867)

Literature: PMID:21148559, PMID:7703254, PMID:18177889
